Organism: Bacteroides fragilis (strain ATCC 25285 / DSM 2151 / CCUG 4856 / JCM 11019 / LMG 10263 / NCTC 9343 / Onslow / VPI 2553 / EN-2)

Sub-pathway: agmatine from L-arginine
Step 1 of 1: Biosynthetic arginine decarboxylase, gene speA (BF0196), UniProt Q5LIQ3, EC 4.1.1.19
  L-arginine + H(+) = agmatine + CO2 [RHEA:17641]
  Cofactors: Mg(2+), pyridoxal 5'-phosphate
  Evidence for the pathway: by sequence model

Pathway: agmatine biosynthesis (amine and polyamine biosynthesis) in Bacteroides fragilis (strain ATCC 25285 / DSM 2151 / CCUG 4856 / JCM 11019 / LMG 10263 / NCTC 9343 / Onslow / VPI 2553 / EN-2).
